Reaction: L-leucine (MNXM1106761) + glycine (MNXM29) = Leu-Gly (MNXM727717) + H2O (WATER)
Mass and charge balanced.
Compounds:
- L-leucine (MNXM1106761; chebi:57427), C6H13NO2, charge 0, SMILES CC(C)C[C@H]([NH3+])C(=O)[O-]
- glycine (MNXM29; chebi:57305), C2H5NO2, charge 0, SMILES [NH3+]CC(=O)[O-]
- Leu-Gly (MNXM727717; chebi:74534), C8H16N2O3, charge 0, SMILES CC(C)C[C@H](N)C(=O)NCC(=O)O
- H2O (WATER; mnx:WATER), H2O, charge 0, SMILES [H]O[H]

The same reaction in each source database:
- BiGG: Glycine + L-Leucine = H2O H2O + Leucylglycine
- SABIO-RK: H2O + L-Leucylglycine = Glycine + L-Leucine
- VMH: Water + Leucylglycine => Glycine + L-leucine

Names: Hydrolysis of leucylglycine; leucyl aminopeptidase; PepB aminopeptidase
EC numbers: 3.4.11.1 (leucyl aminopeptidase); 3.4.11.23 (PepB aminopeptidase)
Source identifiers: BiGG LEUGLYHYc, SABIO-RK 12759, VMH LEUGLYHYc
MetaNetX MNXR191129
